MNXR122871: reaction in the MetaNetX namespace

Reaction: 4-hydroxy-5-methyl-2-methylenefuran-3(2H)-one + phosphate + H2O = 1-deoxy-2,3-hexodiulose-6-phosphate
Mass and charge balanced.
Compounds:
- 4-hydroxy-5-methyl-2-methylenefuran-3(2H)-one (MNXM726035; chebi:76245), C6H6O3, charge 0, SMILES C=C1OC(C)=C(O)C1=O
- phosphate (MNXM9; chebi:43474), HO4P, charge -2, SMILES [H]OP(=O)([O-])[O-]
- H2O (WATER; mnx:WATER), H2O, charge 0, SMILES [H]O[H]
- 1-deoxy-2,3-hexodiulose-6-phosphate (MNXM818520; metacycM:CPD-20125), C6H9O8P, charge -2, SMILES CC(=O)C(=O)C(O)C(O)COP(=O)([O-])[O-]

The same reaction in each source database:
- MetaCyc RXN-9566: 1-deoxy-2,3-hexodiulose-6-phosphate => 4-hydroxy-5-methyl-2-methylene-3(2H)-furanone + phosphate + H2O
- ModelSEED rxn43825: 1-deoxy-2,3-hexodiulose-6-phosphate = H2O + Phosphate + (2E)-ethylidene-4-hydroxy-5-methyl-3(2H)-furanone
